Pathway figure: Nrf2-mediated mitogen activated protein kinases signaling pathway contributes to antioxidant capacity of caffeic acid phenethyl ester in hepatic stellate cell-T6 cells
Paper: Caffeic acid phenethyl ester up-regulates antioxidant levels in hepatic stellate cell line T6 via an Nrf2-mediated mitogen activated protein kinases pathway. Ning Yang, et al. World J Gastroenterol. 2017 Feb 21;23(7):1203-1214. PMC5323445, F7
Text mining of the figure suggests these Homo sapiens genes: MAPK10, MAPK9, MAPK13, MAPK12, MAPK14, MAPK3, MAPK11, MAPK1, SMC2, MAPK8
